Ortholog: seminal metalloprotease 1
KEGG ortholog K29072
Symbol: SEMP1
EC: 3.4.24.-

Genes in model organisms
Drosophila melanogaster (fruit fly): Semp1, CG15254, CG15255
